Pathway figure: Biogenesis and molecular composition of exosomes in leukemia
Paper: Harnessing the power of exosomes in leukemia: from molecular messengers to clinical applications. Mohammad Amin Ansarian, et al. Discov Oncol. 2025 Dec;16(NA). PMC12579062, F1
Text mining of the figure suggests these Homo sapiens genes: CD24, CD19, CD9, CD63, CD37, IFITM3, CD81, CD36, MICA, MICB, DKK1, CCL3, MIR711, MIR1246, NPM1

Caption: Biogenesis and molecular composition of exosomes in leukemia. The diagram illustrates exosome formation via the endosomal pathway and their release through exocytosis. Leukemic exosomes (40–160 nm) contain distinct molecular cargo including: surface proteins (CD19, CD20, CD24, CD37, CD63, and others) that serve as identifying markers; signaling proteins (TGF-β1, VEGF, S100-A9, DKK1) and cell survival mediators (FasL, PD-L1, Survivin, BCL-2); disease-specific microRNAs with roles in drug resistance, angiogenesis, cell migration, and stem cell maintenance; leukemia-specific transcripts (BCR-ABL in CML, NPM1 and FLT3-ITD in AML); and structural lipids (sphingomyelin, phosphatidylserine, cholesterol, ceramides) that contribute to exosome stability and function. CLL chronic lymphocytic leukemia, AML acute myeloid leukemia, CML chronic myeloid leukemia (Table 1)
